Organism: Vibrio cholerae serotype O1 (strain ATCC 39541 / Classical Ogawa 395 / O395)

Sub-pathway: GMP from XMP (L-Gln route)
Step 1 of 1: GMP synthase [glutamine-hydrolyzing], gene guaA (VC0395_A0297), UniProt A5F3F1, EC 6.3.5.2
  XMP + L-glutamine + ATP + H2O = GMP + L-glutamate + AMP + diphosphate + 2 H(+) [RHEA:11680]
  Evidence for the pathway: by sequence model

Pathway: GMP biosynthesis (purine metabolism) in Vibrio cholerae serotype O1 (strain ATCC 39541 / Classical Ogawa 395 / O395).
